Lorcainide hydrochloride (USAN)
KEGG drug D04778

[Properties]
* Formula: C22H27ClN2O. HCl
* Exact mass: 406.1579
* Mol weight: 407.37

[Efficacy]
* Antiarrhythmic

[Class]
* Cardiovascular agent
* DG01653  Antiarrhythmics
* DG01652  Class I antiarrhythmic agent
* DG01650  Class Ic antiarrhythmic agent

[Classification]
* Anatomical Therapeutic Chemical (ATC) classification > C CARDIOVASCULAR SYSTEM > C01 CARDIAC THERAPY > C01B ANTIARRHYTHMICS, CLASS I AND III > C01BC Antiarrhythmics, class Ic > C01BC07 Lorcainide
* Drug groups > Cardiovascular agent > DG01653  Antiarrhythmics > DG01652  Class I antiarrhythmic agent > DG01650  Class Ic antiarrhythmic agent > DG00202  Lorcainide

[Comment]
* ATC code: C01BC07
* Chemical structure group: DG00202

[Cross-references]
* CAS: 58934-46-6
* PubChem: 47206588
* LigandBox: D04778
* NIKKAJI: J311.473B
